Adjuvants, Immunologic
Bos taurus, Comparative Toxicogenomics Database, MeSH D000276

Effects on cell and tissue processes:
- [COL2A1 protein co-treated with Adjuvants, Immunologic co-treated with Freund's Adjuvant] results in increased endopeptidase activity, in Neutrophils (PMID 27028940)
- Yohimbine inhibits the reaction [[COL2A1 protein co-treated with Adjuvants, Immunologic co-treated with Freund's Adjuvant] results in increased endopeptidase activity], in Neutrophils (PMID 27028940)
- [COL2A1 protein co-treated with Adjuvants, Immunologic co-treated with Freund's Adjuvant] results in decreased glutathione biosynthetic process, in Knee Joint (PMID 27028940)
- Yohimbine inhibits the reaction [[COL2A1 protein co-treated with Adjuvants, Immunologic co-treated with Freund's Adjuvant] results in decreased glutathione biosynthetic process], in Knee Joint (PMID 27028940)
- [COL2A1 protein co-treated with Adjuvants, Immunologic co-treated with Freund's Adjuvant] results in increased lipid catabolic process (PMID 27028940)
- Yohimbine inhibits the reaction [[COL2A1 protein co-treated with Adjuvants, Immunologic co-treated with Freund's Adjuvant] results in increased lipid catabolic process] (PMID 27028940)
- [COL2A1 protein co-treated with Adjuvants, Immunologic co-treated with Freund's Adjuvant] results in decreased superoxide dismutase activity, in Knee Joint (PMID 27028940)
- Yohimbine inhibits the reaction [[COL2A1 protein co-treated with Adjuvants, Immunologic co-treated with Freund's Adjuvant] results in decreased superoxide dismutase activity], in Knee Joint (PMID 27028940)
